GRPEL2: innate immunity interactions
Curated in InnateDB. Organism: Homo sapiens.

- GRPEL2 interacts with ELAVL1 (physical association; GRPEL2 rna). anti bait coimmunoprecipitation, epithelial cell, cervical cancer cell line, PMID 19322201